EC 2.4.1.80: ceramide glucosyltransferase (BRENDA) (part 2 of 5)
Reaction: UDP-glucose + an N-acylsphingosine = UDP + a D-glucosyl-N-acylsphingosine

Metals and ions:
- no stimulation by metal ions; Gallus gallus, Raphanus sativus [Basu 1973, Nakayama 1995]
- Ba2+ (activates); Rattus norvegicus [Matsuo 1992]
- Ca2+ (stimulates); Mus musculus, Homo sapiens, Rattus norvegicus [Shukla 1990, Shayman 2000, Marks 2000]
- Mg2+; Homo sapiens [Gouaze 2004]
- Mg2+ (not required); Gallus gallus [Basu 1973]
- Mg2+ (stimulates); Mus musculus, Rattus norvegicus, Sus scrofa, Homo sapiens [Shukla 1990, Matsuo 1992, Coste 1985, Shayman 2000, Marks 2000]
- Mn2+ (not required); Gallus gallus [Basu 1973]
- Mn2+ (stimulates); Mus musculus, Rattus norvegicus, Sus scrofa, Homo sapiens [Shukla 1990, Matsuo 1992, Coste 1985, Shayman 2000, Marks 2000]

Activators (+):
- c-Fos (activity of glucosylceramide synthase is around 5fold higher in presence of high c-Fos levels, induced by nerve growth factor NGF, addition of c-Fos mRNA ASO, which specifically blocks c-Fos expression abolished the induction of glucosylceramide synthase by NGF); Homo sapiens [Crespo 2008]
- CHAPS (i.e. 3-[(3-cholamidopropyl)dimethylamonio]-1propanesulfonate); Rattus norvegicus, Sus scrofa [Matsuo 1992, Durieux 1990, Coste 1985]
- cycloserine (induction); Canis lupus familiaris [Shayman 2000]
- detergent; Cavia porcellus, Homo sapiens, Rattus norvegicus, Sus scrofa, Ovis aries [Basu 1973]
- detergent (CHAPS stimulates); Sus scrofa [Coste 1985]
- detergent (absolute requirement for); Gallus gallus [Basu 1973]
- detergent (activity is reduced by most of the detergents tested, only CHAPS and CHAPSO at concentration of 1% w/v stimulate); Rattus norvegicus [Matsuo 1992]
- detergent (optimal activity obtained with a mixture of Cutsum and Triton X-100 (2:1)); Gallus gallus [Basu 1973]
- dioleoyl phosphatidylcholine (or other exogenous phospholipid, required for activity); Rattus norvegicus [Paul 1996, Ichikawa 1998]
- HSP70 (dog heat shock protein 70 increases production of glucosylceramide to 149%); Chlorocebus sabaeus [Niimura 2010]
- HSP70 (dog heat shock protein 70 increases production of glucosylceramide to 207%); Canis lupus familiaris [Niimura 2010]
- L-threo-1-phenyl-2-decanoylamino-3-morpholino-1-propanol (L-PDMP treatment induces a 2.4 increase in glucosylceramide); Rattus norvegicus [Hisaki 2008]
- NAD+ (stimulation, best at 2 mM); Homo sapiens [Shayman 2000]
- NADH (omission in assay containing Golgi vesicles leads to loss of about 90% activity); Sus scrofa [Coste 1985]
- NADH (stimulation); Homo sapiens [Shayman 2000]
- NADP+ (stimulation); Homo sapiens [Shayman 2000]
- NADPH (stimulation); Homo sapiens [Shayman 2000]

Inhibitors (-):
- GCS enzyme inhibitors affect the expression of lactosylceramide, neolacto, ganglio, and globo series glycosphingolipids in a panel of human breast cancer cell lines using flow cytometry, a commonly applied method investigating cell-surface glycosphingolipids after enzyme inhibition, overview; Homo sapiens [Alam 2015]
- enzyme inhibition by antisense expression; Homo sapiens [Di Sano 2003]
- identification and development of biphenyl substituted iminosugars as improved dual glucosylceramide synthase/neutral glucosylceramidase inhibitors, synthesis of a series of D-gluco- and L-ido-configured iminosugars N-modified with a variety of hydrophobic functional groups and of a series of biphenyl-substituted iminosugars of both configurations (D-gluco and L-ido), overview. Iminosugars featuring N-pentyloxymethylaryl substituents are considerably more potent inhibitors of glucosylceramide synthase than their aliphatic counterparts. Biphenyl-substituted L-ido-configured deoxynojirimycin derivatives are selective for glucosylceramidase and the nonlysosomal glucosylceramidase; Homo sapiens [Ghisaidoobe 2014]
- induction of enzyme by inhibitors in presence of higher ceramide levels; Canis lupus familiaris [Shayman 2000]
- induction of enzyme by inhibitors in presence of higher ceramide levels; no inhibition by conduritol B epoxide; Homo sapiens [Shayman 2000]
- no inhibition by DTT; Rattus norvegicus [Marks 2000]
- no inhibition by EDTA; Gallus gallus [Basu 1973]
- synthesis and evaluation of a variety of iminosugar-based enzyme inhibitors that differ in the nature of the N substituent but also in configuration of the piperidine iminosugar, deoxynojirimycin-type iminosugars, overview. Usage of parent compound 1-phenyl-2-decanoyl-3-morpholino-1-propanol (PDMP); Homo sapiens [van den Berg 2015]
- (+/-)-threo-1-phenyl-2-decanoylamino-3-morpholino-1-propanol; Homo sapiens [Chiu 2015]
- (1R)-1-C-octyl-N-octyl-1,5-dideoxy-1,5-imino-D-glucitol; Homo sapiens [Boucheron 2005]
- (1R)-N-butyl-1-C-butyl-1,5-dideoxy-1,5-imino-D-glucitol; Homo sapiens [Boucheron 2005]
- (1S)-1-C-[5-(adamantan-1-yl-methoxy)-pentyl]-1-deoxynojirimycin; Homo sapiens [Wennekes 2008]
- (1S)-N-butyl-1-C-[5-(adamantan-1-yl-methoxy)-pentyl]-1-deoxynojirimycin; Homo sapiens [Wennekes 2008]
- (2R,3R,4R,5S)-1-(2-hydroxyethyl)-2-(hydroxymethyl)piperidine-3,4,5-triol (i.e. miglitol); Homo sapiens [Ghisaidoobe 2014]
- (2R,3R,4R,5S)-1-(5-[[3',5'-bis(trifluoromethyl)[1,1'-biphenyl]-4-yl]methoxy]pentyl)-2-(hydroxymethyl)piperidine-3,4,5-triol; Homo sapiens [Ghisaidoobe 2014]
- (2R,3R,4R,5S)-1-(5-[[4-(2,3-dihydro-1,4-benzodioxin-6-yl)phenyl]methoxy]pentyl)-2-(hydroxymethyl)piperidine-3,4,5-triol; Homo sapiens [Ghisaidoobe 2014]
- (2R,3R,4R,5S)-1-(5-[[4-(2-fluoropyridin-4-yl)phenyl]methoxy]pentyl)-2-(hydroxymethyl)piperidine-3,4,5-triol; Homo sapiens [Ghisaidoobe 2014]
- (2R,3R,4R,5S)-1-(5-[[4-(2H-1,3-benzodioxol-5-yl)phenyl]methoxy]pentyl)-2-(hydroxymethyl)piperidine-3,4,5-triol; Homo sapiens [Ghisaidoobe 2014]
- (2R,3R,4R,5S)-1-(5-[[4-(6-fluoropyridin-3-yl)phenyl]methoxy]pentyl)-2-(hydroxymethyl)piperidine-3,4,5-triol; Homo sapiens [Ghisaidoobe 2014]
- (2R,3R,4R,5S)-1-[5-([(3R,10S,13S,17R)-10,13-dimethyl-17-[(2S)-7-methyloctan-2-yl]-2,3,4,7,8,9,10,11,12,13,14,15,16,17-tetradecahydro-1H-cyclopenta[a]phenanthren-3-yl]oxy)pentyl]-2-(hydroxymethyl)piperidine-3,4,5-triol; Homo sapiens [Ghisaidoobe 2014]
- (2R,3R,4R,5S)-1-[5-(benzyloxy)pentyl]-2-(hydroxymethyl)piperidine-3,4,5-triol; Homo sapiens [Ghisaidoobe 2014]
- (2R,3R,4R,5S)-1-[5-(cyclohexylmethoxy)pentyl]-2-(hydroxymethyl)piperidine-3,4,5-triol; Homo sapiens [Ghisaidoobe 2014]
- (2R,3R,4R,5S)-1-[5-(hexyloxy)pentyl]-2-(hydroxymethyl)piperidine-3,4,5-triol; Homo sapiens [Ghisaidoobe 2014]
- (2R,3R,4R,5S)-1-[5-[(1R)-1-([1,1'-biphenyl]-4-yl)ethoxy]pentyl]-2-(hydroxymethyl)piperidine-3,4,5-triol; Homo sapiens [Ghisaidoobe 2014]
- (2R,3R,4R,5S)-1-[5-[(1S)-1-([1,1'-biphenyl]-4-yl)ethoxy]pentyl]-2-(hydroxymethyl)piperidine-3,4,5-triol; Homo sapiens [Ghisaidoobe 2014]
- (2R,3R,4R,5S)-1-[5-[(2'-fluoro[1,1'-biphenyl]-4-yl)methoxy]pentyl]-2-(hydroxymethyl)piperidine-3,4,5-triol; Homo sapiens [Ghisaidoobe 2014]
- (2R,3R,4R,5S)-1-[5-[(2-fluoro[1,1'-biphenyl]-4-yl)methoxy]pentyl]-2-(hydroxymethyl)piperidine-3,4,5-triol; Homo sapiens [Ghisaidoobe 2014]
- (2R,3R,4R,5S)-1-[5-[(3'-fluoro[1,1'-biphenyl]-4-yl)methoxy]pentyl]-2-(hydroxymethyl)piperidine-3,4,5-triol; Homo sapiens [Ghisaidoobe 2014]
- (2R,3R,4R,5S)-1-[5-[(3-fluoro[1,1'-biphenyl]-4-yl)methoxy]pentyl]-2-(hydroxymethyl)piperidine-3,4,5-triol; Homo sapiens [Ghisaidoobe 2014]
- (2R,3R,4R,5S)-1-[5-[(4'-chloro[1,1'-biphenyl]-4-yl)methoxy]pentyl]-2-(hydroxymethyl)piperidine-3,4,5-triol; Homo sapiens [Ghisaidoobe 2014]
- (2R,3R,4R,5S)-1-[5-[(4'-fluoro[1,1'-biphenyl]-4-yl)methoxy]pentyl]-2-(hydroxymethyl)piperidine-3,4,5-triol; Homo sapiens [Ghisaidoobe 2014]
- (2R,3R,4R,5S)-1-[5-[(4,8-dihydropyren-1-yl)methoxy]pentyl]-2-(hydroxymethyl)piperidine-3,4,5-triol; Homo sapiens [Ghisaidoobe 2014]
- (2R,3R,4R,5S)-1-[5-[(5,8-dihydronaphthalen-2-yl)methoxy]pentyl]-2-(hydroxymethyl)piperidine-3,4,5-triol; Homo sapiens [Ghisaidoobe 2014]
- (2R,3R,4R,5S)-1-[5-[([1,1'-biphenyl]-2-yl)methoxy]pentyl]-2-(hydroxymethyl)piperidine-3,4,5-triol; Homo sapiens [Ghisaidoobe 2014]
- (2R,3R,4R,5S)-1-[5-[([1,1'-biphenyl]-3-yl)methoxy]pentyl]-2-(hydroxymethyl)piperidine-3,4,5-triol; Homo sapiens [Ghisaidoobe 2014]
- (2R,3R,4R,5S)-1-[5-[([1,1'-biphenyl]-4-yl)methoxy]-2,2-difluoropentyl]-2-(hydroxymethyl)piperidine-3,4,5-triol; Homo sapiens [Ghisaidoobe 2014]
- (2R,3R,4R,5S)-1-[5-[([1,1'-biphenyl]-4-yl)methoxy]-4,4-difluoropentyl]-2-(hydroxymethyl)piperidine-3,4,5-triol; Homo sapiens [Ghisaidoobe 2014]
- (2R,3R,4R,5S)-1-[5-[([1,1'-biphenyl]-4-yl)methoxy]pentyl]-2-(hydroxymethyl)piperidine-3,4,5-triol; Homo sapiens [Ghisaidoobe 2014]
- (2R,3R,4R,5S)-1-butyl-2-(hydroxymethyl)piperidine-3,4,5-triol (i.e. miglustat or Zavesca); Homo sapiens [Ghisaidoobe 2014]
- (2R,3R,4R,5S)-2-(hydroxymethyl)-1-((adamantylmethoxy)hexyl)piperidine-3,4,5-triol; Homo sapiens [Ghisaidoobe 2014]
- (2R,3R,4R,5S)-2-(hydroxymethyl)-1-(5-(adamantylmethoxy)pentyl)piperidine-3,4,5-triol (i.e. AMP-DNM); Homo sapiens [Ghisaidoobe 2014]
- (2R,3R,4R,5S)-2-(hydroxymethyl)-1-(5-[[(2E,6E)-3,7,10-trimethylundeca-2,6,9-trien-1-yl]oxy]pentyl)piperidine-3,4,5-triol; Homo sapiens [Ghisaidoobe 2014]
- (2R,3R,4R,5S)-2-(hydroxymethyl)-1-(5-[[2-(trifluoromethyl)[1,1'-biphenyl]-4-yl]methoxy]pentyl)piperidine-3,4,5-triol; Homo sapiens [Ghisaidoobe 2014]
- (2R,3R,4R,5S)-2-(hydroxymethyl)-1-(5-[[3-(trifluoromethyl)[1,1'-biphenyl]-4-yl]methoxy]pentyl)piperidine-3,4,5-triol; Homo sapiens [Ghisaidoobe 2014]
- (2R,3R,4R,5S)-2-(hydroxymethyl)-1-(5-[[4'-(trifluoromethyl)[1,1'-biphenyl]-4-yl]methoxy]pentyl)piperidine-3,4,5-triol; Homo sapiens [Ghisaidoobe 2014]
- (2R,3R,4R,5S)-2-(hydroxymethyl)-1-(5-[[4-(2,3,4,5-tetrahydro-1,6-benzodioxocin-8-yl)phenyl]methoxy]pentyl)piperidine-3,4,5-triol; Homo sapiens [Ghisaidoobe 2014]
- (2R,3R,4R,5S)-2-(hydroxymethyl)-1-(5-[[4-(pyridin-3-yl)phenyl]methoxy]pentyl)piperidine-3,4,5-triol; Homo sapiens [Ghisaidoobe 2014]
- (2R,3R,4R,5S)-2-(hydroxymethyl)-1-(5-[[4-(pyridin-4-yl)phenyl]methoxy]pentyl)piperidine-3,4,5-triol; Homo sapiens [Ghisaidoobe 2014]
- (2R,3R,4R,5S)-2-(hydroxymethyl)-1-(5-[[4-(pyrimidin-5-yl)phenyl]methoxy]pentyl)piperidine-3,4,5-triol; Homo sapiens [Ghisaidoobe 2014]
- (2R,3R,4R,5S)-2-(hydroxymethyl)-1-(6-(adamantylhexyl)hexyl)piperidine-3,4,5-triol; Homo sapiens [Ghisaidoobe 2014]
- (2R,3R,4R,5S)-2-(hydroxymethyl)-1-(adamantylhept-6-en-1-yl)piperidine-3,4,5-triol; Homo sapiens [Ghisaidoobe 2014]
- (2R,3R,4R,5S)-2-(hydroxymethyl)-1-(adamantylhexyl)piperidine-3,4,5-triol; Homo sapiens [Ghisaidoobe 2014]
- (2R,3R,4R,5S)-2-(hydroxymethyl)-1-[5-[(2'-methoxy[1,1'-biphenyl]-4-yl)methoxy]pentyl]piperidine-3,4,5-triol; Homo sapiens [Ghisaidoobe 2014]
- (2R,3R,4R,5S)-2-(hydroxymethyl)-1-[5-[(2'-methyl[1,1'-biphenyl]-4-yl)methoxy]pentyl]piperidine-3,4,5-triol; Homo sapiens [Ghisaidoobe 2014]
- (2R,3R,4R,5S)-2-(hydroxymethyl)-1-[5-[(3'-methoxy[1,1'-biphenyl]-4-yl)methoxy]pentyl]piperidine-3,4,5-triol; Homo sapiens [Ghisaidoobe 2014]
- (2R,3R,4R,5S)-2-(hydroxymethyl)-1-[5-[(3'-methyl[1,1'-biphenyl]-4-yl)methoxy]pentyl]piperidine-3,4,5-triol; Homo sapiens [Ghisaidoobe 2014]
- (2R,3R,4R,5S)-2-(hydroxymethyl)-1-[5-[(4'-methoxy[1,1'-biphenyl]-4-yl)methoxy]pentyl]piperidine-3,4,5-triol; Homo sapiens [Ghisaidoobe 2014]
- (2R,3R,4R,5S)-2-(hydroxymethyl)-1-[5-[(4'-methyl[1,1'-biphenyl]-4-yl)methoxy]pentyl]piperidine-3,4,5-triol; Homo sapiens [Ghisaidoobe 2014]
- (2R,3R,4R,5S)-2-(hydroxymethyl)-1-[5-[(5-phenylpyridin-2-yl)methoxy]pentyl]piperidine-3,4,5-triol; Homo sapiens [Ghisaidoobe 2014]
- (2R,3R,4R,5S)-2-(hydroxymethyl)-1-[5-[(phenanthren-9-yl)methoxy]pentyl]piperidine-3,4,5-triol; Homo sapiens [Ghisaidoobe 2014]
- (2S,3R)-2-(hydroxymethyl)pyrrolidin-3-ol (0.05 mM, about 15% inhibition); Mus musculus [Faugeroux 2006]
- (2S,3R,4R,5S)-1-[5-([(3R,10S,13S,17R)-10,13-dimethyl-17-[(2S)-7-methyloctan-2-yl]-2,3,4,7,8,9,10,11,12,13,14,15,16,17-tetradecahydro-1H-cyclopenta[a]phenanthren-3-yl]oxy)pentyl]-2-(hydroxymethyl)piperidine-3,4,5-trio; Homo sapiens [Ghisaidoobe 2014]
- (2S,3R,4R,5S)-1-[5-(benzyloxy)pentyl]-2-(hydroxymethyl)piperidine-3,4,5-triol; Homo sapiens [Ghisaidoobe 2014]
- (2S,3R,4R,5S)-1-[5-(cyclohexylmethoxy)pentyl]-2-(hydroxymethyl)piperidine-3,4,5-triol; Homo sapiens [Ghisaidoobe 2014]
- (2S,3R,4R,5S)-1-[5-(hexyloxy)pentyl]-2-(hydroxymethyl)piperidine-3,4,5-triol; Homo sapiens [Ghisaidoobe 2014]
- (2S,3R,4R,5S)-1-[5-[(1R)-1-([1,1'-biphenyl]-4-yl)ethoxy]pentyl]-2-(hydroxymethyl)piperidine-3,4,5-triol; Homo sapiens [Ghisaidoobe 2014]
- (2S,3R,4R,5S)-1-[5-[(1S)-1-([1,1'-biphenyl]-4-yl)ethoxy]pentyl]-2-(hydroxymethyl)piperidine-3,4,5-triol; Homo sapiens [Ghisaidoobe 2014]
- (2S,3R,4R,5S)-1-[5-[(2-fluoro[1,1'-biphenyl]-4-yl)methoxy]pentyl]-2-(hydroxymethyl)piperidine-3,4,5-triol; Homo sapiens [Ghisaidoobe 2014]
- (2S,3R,4R,5S)-1-[5-[(3-fluoro[1,1'-biphenyl]-4-yl)methoxy]pentyl]-2-(hydroxymethyl)piperidine-3,4,5-triol; Homo sapiens [Ghisaidoobe 2014]
- (2S,3R,4R,5S)-1-[5-[(4,8-dihydropyren-1-yl)methoxy]pentyl]-2-(hydroxymethyl)piperidine-3,4,5-triol; Homo sapiens [Ghisaidoobe 2014]
- (2S,3R,4R,5S)-1-[5-[(5,8-dihydronaphthalen-2-yl)methoxy]pentyl]-2-(hydroxymethyl)piperidine-3,4,5-triol; Homo sapiens [Ghisaidoobe 2014]
- (2S,3R,4R,5S)-1-[5-[([1,1'-biphenyl]-2-yl)methoxy]pentyl]-2-(hydroxymethyl)piperidine-3,4,5-triol; Homo sapiens [Ghisaidoobe 2014]
- (2S,3R,4R,5S)-1-[5-[([1,1'-biphenyl]-3-yl)methoxy]pentyl]-2-(hydroxymethyl)piperidine-3,4,5-triol; Homo sapiens [Ghisaidoobe 2014]
- (2S,3R,4R,5S)-1-[5-[([1,1'-biphenyl]-4-yl)methoxy]-2,2-difluoropentyl]-2-(hydroxymethyl)piperidine-3,4,5-triol; Homo sapiens [Ghisaidoobe 2014]
- (2S,3R,4R,5S)-1-[5-[([1,1'-biphenyl]-4-yl)methoxy]-4,4-difluoropentyl]-2-(hydroxymethyl)piperidine-3,4,5-triol; Homo sapiens [Ghisaidoobe 2014]
- (2S,3R,4R,5S)-1-[5-[([1,1'-biphenyl]-4-yl)methoxy]pentyl]-2-(hydroxymethyl)piperidine-3,4,5-triol; Homo sapiens [Ghisaidoobe 2014]
- (2S,3R,4R,5S)-2-(hydroxymethyl)-1-(5-(adamantylmethoxy)pentyl)piperidine-3,4,5-triol (i.e. ido-AMP-DNM); Homo sapiens [Ghisaidoobe 2014]
- (2S,3R,4R,5S)-2-(hydroxymethyl)-1-(5-[[(2E,6E)-3,7,10-trimethylundeca-2,6,9-trien-1-yl]oxy]pentyl)piperidine-3,4,5-triol; Homo sapiens [Ghisaidoobe 2014]
- (2S,3R,4R,5S)-2-(hydroxymethyl)-1-(5-[[2-(trifluoromethyl)[1,1'-biphenyl]-4-yl]methoxy]pentyl)piperidine-3,4,5-triol; Homo sapiens [Ghisaidoobe 2014]
- (2S,3R,4R,5S)-2-(hydroxymethyl)-1-(5-[[3-(trifluoromethyl)[1,1'-biphenyl]-4-yl]methoxy]pentyl)piperidine-3,4,5-triol; Homo sapiens [Ghisaidoobe 2014]
- (2S,3R,4R,5S)-2-(hydroxymethyl)-1-(6-(adamantylmethoxy)hexyl)piperidine-3,4,5-triol; Homo sapiens [Ghisaidoobe 2014]
- (2S,3R,4R,5S)-2-(hydroxymethyl)-1-(6-adamantyloxyhexyl)piperidine-3,4,5-triol; Homo sapiens [Ghisaidoobe 2014]
- (2S,3R,4R,5S)-2-(hydroxymethyl)-1-[(6Z)-7-adamantylhept-6-en-1-yl]piperidine-3,4,5-triol; Homo sapiens [Ghisaidoobe 2014]
- (2S,3R,4R,5S)-2-(hydroxymethyl)-1-[5-[(phenanthren-9-yl)methoxy]pentyl]piperidine-3,4,5-triol; Homo sapiens [Ghisaidoobe 2014]
- (2S,3R,4R,5S)-2-(hydroxymethyl)-1-adamantylhexylpiperidine-3,4,5-triol; Homo sapiens [Ghisaidoobe 2014]
- (2S,3R,4S)-2-(hydroxymethyl)-4-octylpyrrolidin-3-ol (0.01 mM, about 70% inhibition); Mus musculus [Faugeroux 2006]
- (2S,3R,4S)-4-butyl-2-(hydroxymethyl)pyrrolidin-3-ol (0.05 mM, about 30% inhibition); Mus musculus [Faugeroux 2006]
- (D-threo)-1-(3',4'-ethylenedioxy)phenyl-2-palmitoylamino-3-pyrrolidino-1-propanol (the inhibitor is abolutely specific for the recombinant human enzyme and does not affect recombinant non-human enzymes from Gossypium arboreum, Caenorhabditis elegans, Aspergillus nidulans, Candida albicans, Pichia pastoris, Ustilago maydis, or Agrobacterium tumefaciens); Homo sapiens [Hillig 2005]
- (D-threo)-1-phenyl-2-decanoylamino-3-morpholino-1-propanol (specific inhibitor); Homo sapiens [Di Sano 2003]
- 1-phenyl-2-decanoylamino-3-morpholino-1-propanol; Homo sapiens [Gupta 2012]
- 2-decanoylamido-3-morpholinopropiophenone (45% inhibition at 0.3 mM); Mus musculus [Vunnam 1979]
- 4'-[([5-[(2R,3R,4R,5S)-3,4,5-trihydroxy-2-(hydroxymethyl)piperidin-1-yl]pentyl]oxy)methyl][1,1'-biphenyl]-2-carbonitrile; Homo sapiens [Ghisaidoobe 2014]
- 4'-[([5-[(2R,3R,4R,5S)-3,4,5-trihydroxy-2-(hydroxymethyl)piperidin-1-yl]pentyl]oxy)methyl][1,1'-biphenyl]-3-carbonitrile; Homo sapiens [Ghisaidoobe 2014]
- 4'-[([5-[(2R,3R,4R,5S)-3,4,5-trihydroxy-2-(hydroxymethyl)piperidin-1-yl]pentyl]oxy)methyl][1,1'-biphenyl]-4-carbonitrile; Homo sapiens [Ghisaidoobe 2014]
- arsenic trioxide (treatment of a human acute promyelocytic leukemia cell line (NB4) and adult T-cell leukemia/lymphoma (ATL) derived cells with arsenic trioxide induces accumulation of cytoxic levels of ceramide which results from de novo ceramide synthesis and inhibition of glucosylceramide synthase activity); Homo sapiens [Dbaibo 2007]
- Cd2+; Rattus norvegicus [Matsuo 1992]
- CDP-glucose (slight inhibition); Mus musculus, Homo sapiens [Shukla 1990, Shayman 2000]
- CHAPS (i.e. 3-[(3-cholamidopropyl)dimethylammonio]-1propanesulfonate); Mus musculus [Shukla 1990]
- Cu2+; Mus musculus, Homo sapiens [Shukla 1990, Shayman 2000]
- D,L-threo-1-phenyl-2-(decanoylamino)-3-morpholino-1-propanol-HCl (accumulation of ceramide in the cells, higher amount in Z65 mutant than in strain K1); Cricetulus griseus [Saito 2002]
- D,L-threo-1-phenyl-2-palmitoylamino-3-morpholino-1-propanol (enzyme inhibition in vitro and in vivo, in the latter case the compound also inhibits growth of the parasite); Plasmodium falciparum [Couto 2004]
- D-threo-1-phenyl-2-(decanoylamino)-3-morpholino-1-propanol-HCl; Homo sapiens [Ichikawa 1998, Wu 1999, Shayman 2000]
- D-threo-1-phenyl-2-(decanoylamino)-3-morpholino-1-propanol-HCl (His193 mutants are not inhibited; i.e. PDMP); Rattus norvegicus [Wu 1999]
- D-threo-1-phenyl-2-(decanoylamino)-3-morpholino-1-propanol-HCl (accumulation of ceramide in the cells, higher amount in Z65 mutant than in strain K1); Cricetulus griseus [Saito 2002]
- D-threo-1-phenyl-2-(decanoylamino)-3-morpholino-1-propanol-HCl (i.e. PDMP); Mus musculus, Rattus norvegicus [Chujor 1998, Ichikawa 1998]
- D-threo-1-phenyl-2-(decanoylamino)-3-morpholino-1-propanol-HCl (in vivo depletion of enzyme and accumulation of ceramide; not DL-diastereomer); Canis lupus familiaris [Shayman 2000]
- D-threo-2-palmitoylamino-3-pyrrolidino-1-propanol; Homo sapiens, Rattus norvegicus [Marks 2008]
- Detergents (e.g. 0.5% Triton X-100 or 0.5% sodium deoxycholate; inhibition of enzyme due to permeabilization of microsomal membrane); Rattus norvegicus [Shah 1973]
- diethyl dicarbonate (i.e. DEPC; reversible by hydroxylamine, UDP-glucose protects, inhibitor acts on histidine residues, including His193, within or near UDP-glucose binding site); Rattus norvegicus [Wu 1999]
- DL-erythro-1-phenyl-2-decanoylamino-3-morpholino-1-propanol (the enzyme GCS inhibitor causes cytotoxic, antiproliferative, antiangiogenic and tumor-volume-reducing effects, modulating drug responses in cell lines both cytodestructive (as a drug sensitizer) and cytoprotective, effect on cell survival, overview. The inhibitor is not suitable to deplete cells of the neolacto glycosphingolipid series); Homo sapiens [Alam 2015]
- DL-threo-1-phenyl-2-hexadecanoyl-amino-3-pyrrolidino-1-propanol (i.e. most active PDMP-type congener, specific and reversible, in vivo and in vitro); Mus musculus [Chujor 1998]
- DL-threo-1-phenyl-2-palmitoylamino-3-morpholino-1-propanol (the enzyme GCS inhibitor causes cytotoxic, antiproliferative, antiangiogenic and tumor-volume-reducing effects, modulating drug responses in cell lines both cytodestructive (as a drug sensitizer) and cytoprotective, effect on cell survival, overview. The inhibitor is not suitable to deplete cells of the neolacto glycosphingolipid series); Homo sapiens [Alam 2015]
- doxorubicin (i.e. DOX; increases enzyme activity in drug-sensitive cell line HL-60, but not in drug-resistant HL-60/ADR cell line; regulation of intracellular ceramide is closely related to drug resistance and DOX-induced apoptosis); Homo sapiens [Itoh 2003]
- EDTA; Sus scrofa [Coste 1985]
- EDTA (no inhibition); Rattus norvegicus [Marks 2000]
- eliglustat; Homo sapiens [van den Berg 2015]
- ethyl-2-amino-6-bromo-4-(1-cyano-2-ethoxy-2-oxoethyl)-4H-chromene-3-carboxylate (i.e. HA14-1, a reversible small molecule Bcl-2 inhibitor that also inhibits GlcT-1 enzyme activity. HA14-1 is a competitive and mixed-type inhibitor with respect to C6-NBD-ceramide and UDP-glucose, respectively. HA-14 does not possess structural homology with the substrates UDP-glucose and ceramide. Possible binding of GlcT-1 to Bcl-2); Homo sapiens [Niino 2013]
- Fe2+; Mus musculus, Homo sapiens [Shukla 1990, Shayman 2000]
- Fe3+; Mus musculus, Homo sapiens [Shukla 1990, Shayman 2000]
- Genz-112638 (inhibitor is tested in a murine model of Gaucher disease (D409V/null): mice that receive drug prior to significant accumulation of substrate show reduced levels of glucosylceramide and number of Gaucher cells in the spleen, lung and liver when compared to control. Treatment of older mice that already display significant amounts of tissue glucosylceramide results in arrest of further accumulation of the substrate and appearance of additional Gaucher cells in affected organs; substrate inhibition therapy with Genz-112638 represents an approach to enzyme therapy to treat the visceral pathology in Gaucher diseases); Mus musculus [McEachern 2007]
- Genz-682452 (a mall molecule inhibitor of enzyme GCS, that can traverse the bloodbrain barrier. Treating Fabry mice with Genz-682452 results in reduced tissue levels of including globotriaosylceramide and lysoglobotriaosylceramide and a delayed loss of the thermal nociceptive response. Greatest improvements are realized when the therapeutic intervention is administered to younger mice before they developed overt pathology); Mus musculus [Ashe 2015]
- N-(5'-adamantan-1'-yl-methoxy)-pentyl-1-deoxynojirimycin (highly specific small molecule inhibitor of glucosylceramide synthase. When administered to mice and rats, it significantly reduces glycosphingolipid but not ceramide concentrations in various tissues. Treatment of ob/ob mice with the inhibitor normalizes their elevated tissue glucosylceramide levels, markedly lowers circulating glucose levels, improves oral glucose tolerance, reduced A1C, and improves insulin sensitivity in muscle and liver); Mus musculus [Aerts 2007]
- N-(5'-adamantane-1'-yl-methoxy)-pentyl-1-deoxynojirimycin (pharmacological inhibition of glucosylceramide synthase enhances insulin sensitivity); Mus musculus [Aerts 2007]
- N-[(1R,2R)-1-(2,3-dihydro-1,4-benzodioxin-6-yl)-1-hydroxy-3-(morpholin-4-yl)propan-2-yl]-2-(4-methoxyphenoxy)acetamide; Homo sapiens [van den Berg 2015]
- N-[(1R,2R)-1-(2,3-dihydro-1,4-benzodioxin-6-yl)-1-hydroxy-3-(morpholin-4-yl)propan-2-yl]-5-(adamantylmethoxy)pentanamide; Homo sapiens [van den Berg 2015]
- N-[(1R,2R)-1-(2,3-dihydro-1,4-benzodioxin-6-yl)-1-hydroxy-3-(morpholin-4-yl)propan-2-yl]nonanamide; Homo sapiens [van den Berg 2015]
- N-[(1R,2R)-1-(2,3-dihydro-1,4-benzodioxin-6-yl)-1-hydroxy-3-(piperidin-1-yl)propan-2-yl]-2-(4-methoxyphenoxy)acetamide; Homo sapiens [van den Berg 2015]
- N-[(1R,2R)-1-(2,3-dihydro-1,4-benzodioxin-6-yl)-1-hydroxy-3-(piperidin-1-yl)propan-2-yl]-5-(adamantylmethoxy)pentanamide; Homo sapiens [van den Berg 2015]
- N-[(1R,2R)-1-(2,3-dihydro-1,4-benzodioxin-6-yl)-1-hydroxy-3-(piperidin-1-yl)propan-2-yl]nonanamide; Homo sapiens [van den Berg 2015]
- N-[(1R,2R)-1-(2,3-dihydro-1,4-benzodioxin-6-yl)-1-hydroxy-3-(pyrrolidin-1-yl)propan-2-yl]-2-(4-methoxyphenoxy)acetamide; Homo sapiens [van den Berg 2015]
- N-[(1R,2R)-1-(2,3-dihydro-1,4-benzodioxin-6-yl)-1-hydroxy-3-(pyrrolidin-1-yl)propan-2-yl]-5(adamantylmethoxy)pentanamide; Homo sapiens [van den Berg 2015]
- N-[(1R,2R)-1-(2,3-dihydro-1,4-benzodioxin-6-yl)-1-hydroxy-3-(pyrrolidin-1-yl)propan-2-yl]nonanamide; Homo sapiens [van den Berg 2015]
- N-[(1R,2R)-1-(2,3-dihydro-1,4-benzodioxin-6-yl)-1-hydroxy-3-[(2R,3R,4R,5S)-3,4,5-trihydroxy-2-(hydroxymethyl)piperidin-1-yl]propan-2-yl]-2-(4-methoxyphenoxy)acetamide; Homo sapiens [van den Berg 2015]
- N-[(1R,2R)-1-(2,3-dihydro-1,4-benzodioxin-6-yl)-1-hydroxy-3-[(2R,3R,4R,5S)-3,4,5-trihydroxy-2-(hydroxymethyl)piperidin-1-yl]propan-2-yl]-5-(adamantylmethoxy)pentanamide; Homo sapiens [van den Berg 2015]
- N-[(1R,2R)-1-(2,3-dihydro-1,4-benzodioxin-6-yl)-1-hydroxy-3-[(2R,3R,4R,5S)-3,4,5-trihydroxy-2-(hydroxymethyl)piperidin-1-yl]propan-2-yl]nonanamide; Homo sapiens [van den Berg 2015]
- N-[(1R,2R)-1-(2,3-dihydro-1,4-benzodioxin-6-yl)-1-hydroxy-3-[(2R,3S,4R,5S)-3,4,5-trihydroxy-2-(hydroxymethyl)piperidin-1-yl]propan-2-yl]-2-(4-methoxyphenoxy)acetamide; Homo sapiens [van den Berg 2015]
- N-[(1R,2R)-1-(2,3-dihydro-1,4-benzodioxin-6-yl)-1-hydroxy-3-[(2R,3S,4R,5S)-3,4,5-trihydroxy-2-(hydroxymethyl)piperidin-1-yl]propan-2-yl]-5-(adamantylmethoxy)pentanamide; Homo sapiens [van den Berg 2015]
- N-[(1R,2R)-1-(2,3-dihydro-1,4-benzodioxin-6-yl)-1-hydroxy-3-[(2R,3S,4R,5S)-3,4,5-trihydroxy-2-(hydroxymethyl)piperidin-1-yl]propan-2-yl]nonanamide; Homo sapiens [van den Berg 2015]
- N-[(1R,2R)-1-(2,3-dihydro-1,4-benzodioxin-6-yl)-1-hydroxy-3-[(2S,3R,4R,5S)-3,4,5-trihydroxy-2-(hydroxymethyl)piperidin-1-yl]propan-2-yl]-2-(4-methoxyphenoxy)acetamide; Homo sapiens [van den Berg 2015]
- N-[(1R,2R)-1-(2,3-dihydro-1,4-benzodioxin-6-yl)-1-hydroxy-3-[(2S,3R,4R,5S)-3,4,5-trihydroxy-2-(hydroxymethyl)piperidin-1-yl]propan-2-yl]-5-(adamantylmethoxy)pentanamide; Homo sapiens [van den Berg 2015]
- N-[(1R,2R)-1-(2,3-dihydro-1,4-benzodioxin-6-yl)-1-hydroxy-3-[(2S,3R,4R,5S)-3,4,5-trihydroxy-2-(hydroxymethyl)piperidin-1-yl]propan-2-yl]nonanamide; Homo sapiens [van den Berg 2015]
- N-[(1R,2R)-1-(2,3-dihydro-1,4-benzodioxin-6-yl)-1-hydroxy-3-[(2S,3S,4R,5S)-3,4,5-trihydroxy-2-(hydroxymethyl)piperidin-1-yl]propan-2-yl]-2-(4-methoxyphenoxy)acetamide; Homo sapiens [van den Berg 2015]
- N-[(1R,2R)-1-(2,3-dihydro-1,4-benzodioxin-6-yl)-1-hydroxy-3-[(2S,3S,4R,5S)-3,4,5-trihydroxy-2-(hydroxymethyl)piperidin-1-yl]propan-2-yl]-5-(adamantylmethoxy)pentanamide; Homo sapiens [van den Berg 2015]
- N-[(1R,2R)-1-(2,3-dihydro-1,4-benzodioxin-6-yl)-1-hydroxy-3-[(2S,3S,4R,5S)-3,4,5-trihydroxy-2-(hydroxymethyl)piperidin-1-yl]propan-2-yl]nonanamide; Homo sapiens [van den Berg 2015]
- N-[(1R,2R)-1-(2,3-dihydro-1,4-benzodioxin-6-yl)-3-[(2R,3R,4R)-3,4-dihydroxy-2-(hydroxymethyl)pyrrolidin-1-yl]-1-hydroxypropan-2-yl]-2-(4-methoxyphenoxy)acetamide; Homo sapiens [van den Berg 2015]
- N-[(1R,2R)-1-(2,3-dihydro-1,4-benzodioxin-6-yl)-3-[(2R,3R,4R)-3,4-dihydroxy-2-(hydroxymethyl)pyrrolidin-1-yl]-1-hydroxypropan-2-yl]-5-(adamantylmethoxy)pentanamide; Homo sapiens [van den Berg 2015]
- N-[(1R,2R)-1-(2,3-dihydro-1,4-benzodioxin-6-yl)-3-[(2R,3R,4R)-3,4-dihydroxy-2-(hydroxymethyl)pyrrolidin-1-yl]-1-hydroxypropan-2-yl]nonanamide; Homo sapiens [van den Berg 2015]
- N-[(1R,2R)-1-(2,3-dihydro-1,4-benzodioxin-6-yl)-3-[(2R,3R,4S)-3,4-dihydroxy-2-(hydroxymethyl)pyrrolidin-1-yl]-1-hydroxypropan-2-yl]-2-(4-methoxyphenoxy)acetamide; Homo sapiens [van den Berg 2015]
- N-[(1R,2R)-1-(2,3-dihydro-1,4-benzodioxin-6-yl)-3-[(2R,3R,4S)-3,4-dihydroxy-2-(hydroxymethyl)pyrrolidin-1-yl]-1-hydroxypropan-2-yl]-5-(adamantylmethoxy)pentanamide; Homo sapiens [van den Berg 2015]
- N-[(1R,2R)-1-(2,3-dihydro-1,4-benzodioxin-6-yl)-3-[(2R,3R,4S)-3,4-dihydroxy-2-(hydroxymethyl)pyrrolidin-1-yl]-1-hydroxypropan-2-yl]nonanamide; Homo sapiens [van den Berg 2015]
- N-[(1R,2R)-1-(2,3-dihydro-1,4-benzodioxin-6-yl)-3-[(2R,3S,4R)-3,4-dihydroxy-2-(hydroxymethyl)pyrrolidin-1-yl]-1-hydroxypropan-2-yl]-2-(4-methoxyphenoxy)acetamide; Homo sapiens [van den Berg 2015]
- N-[(1R,2R)-1-(2,3-dihydro-1,4-benzodioxin-6-yl)-3-[(2R,3S,4R)-3,4-dihydroxy-2-(hydroxymethyl)pyrrolidin-1-yl]-1-hydroxypropan-2-yl]-5-(adamantylmethoxy)pentanamide; Homo sapiens [van den Berg 2015]
- N-[(1R,2R)-1-(2,3-dihydro-1,4-benzodioxin-6-yl)-3-[(2R,3S,4R)-3,4-dihydroxy-2-(hydroxymethyl)pyrrolidin-1-yl]-1-hydroxypropan-2-yl]nonanamide; Homo sapiens [van den Berg 2015]
- N-[(1R,2R)-1-(2,3-dihydro-1,4-benzodioxin-6-yl)-3-[(2R,3S,4S)-3,4-dihydroxy-2-(hydroxymethyl)pyrrolidin-1-yl]-1-hydroxypropan-2-yl]-2-(4-methoxyphenoxy)acetamide; Homo sapiens [van den Berg 2015]
- N-[(1R,2R)-1-(2,3-dihydro-1,4-benzodioxin-6-yl)-3-[(2R,3S,4S)-3,4-dihydroxy-2-(hydroxymethyl)pyrrolidin-1-yl]-1-hydroxypropan-2-yl]-5-(adamantylmethoxy)pentanamide; Homo sapiens [van den Berg 2015]
- N-[(1R,2R)-1-(2,3-dihydro-1,4-benzodioxin-6-yl)-3-[(2R,3S,4S)-3,4-dihydroxy-2-(hydroxymethyl)pyrrolidin-1-yl]-1-hydroxypropan-2-yl]nonanamide; Homo sapiens [van den Berg 2015]

References:
[Basu 1973] Basu, S.; Kaufman, B.; Roseman, S. Enzymatic synthesis of glucocerebroside by a glucosyltransferase from embryonic chicken brain (1973), J. Biol. Chem., 248, 1388-1394.
[Shah 1973] Shah, S.N. UDP-glucose: ceramide glucosyltransferase of rat brain: an association with smooth microsomes and requirement of an intact membrane for enzyme activity (1973), Arch. Biochem. Biophys., 159, 143-150.
[Shukla 1990] Shukla, G.S.; Radin, N.S. Glucosyceramide synthase of mouse kidney: further characterization with an improved assay method (1990), Arch. Biochem. Biophys., 283, 372-378.
[Matsuo 1992] Matsuo, N.; Nomura, T.; Imokawa, G. A rapid and simple assay method for UDP-glucose:ceramide glucosyltransferase (1992), Biochim. Biophys. Acta, 1116, 97-103.
[Vunnam 1979] Vunnam, R.R.; Radin, N.S. Short chain ceramides as substrates for glucocerebroside synthetase. Differences between liver and brain enzymes (1979), Biochim. Biophys. Acta, 573, 73-82.
[Durieux 1990] Durieux, I.; Martel, M.B.; Got, R. Solubilization of UDPglucose-ceramide glucosyltransferase from the Golgi apparatus (1990), Biochim. Biophys. Acta, 1024, 263-266.
[Coste 1985] Coste, H.; Martel, M.B.; Azzar, G.; Got, R. UDPglucose-ceramide glucosyltransferase from porcine submaxillary glands is associated with the Golgi apparatus (1985), Biochim. Biophys. Acta, 814, 1-7.
[Nakayama 1995] Nakayama, M.; Kojima, M.; Ohnishi, M.; Ito, S. Enzymatic formation of plant cerebroside: properties of UDP-glucose:ceramide glucosyltransferase in radish seedlings (1995), Biosci. Biotechnol. Biochem., 59, 1882-1886.
[Paul 1996] Paul, P.; Kamisaka, Y.; Marks, D.L.; Pagano, R.E. Purification and characterization of UDP-glucose:ceramide glucosyltransferase from rat liver Golgi membranes (1996), J. Biol. Chem., 271, 2287-2293.
[Chujor 1998] Chujor, C.S.; Feingold, K.R.; Elias, P.M.; Holleran, W.M. Glucosylceramide synthase activity in murine epidermis: quantitation, localization, regulation, and requirement for barrier homeostasis (1998), J. Lipid Res., 39, 277-285.
[Ichikawa 1998] Ichikawa, S.; Hirabayashi, Y. Glucosylceramide synthase and glycosphingolipid synthesis (1998), Trends Cell Biol., 8, 198-202.
[Itoh 2003] Itoh, M.; Kitano, T.; Watanabe, M.; Kondo, T.; Yabu, T.; Taguchi, Y.; Iwai, K.; Tashima, M.; Uchiyama, T.; Okazaki, T. Possible role of ceramide as an indicator of chemoresistance: decrease of the ceramide content via activation of glucosylceramide synthase and sphingomyelin synthase in chemoresistant leukemia (2003), Clin. Cancer Res., 9, 415-423.
[Wu 1999] Wu, K.; Marks, D.L.; Watanabe, R.; Paul, P.; Rajan, N.; Pagano, R.E. Histidine-193 of rat glucosylceramide synthase resides in a UDP-glucose-and inhibitor (D-threo-1-phenyl-2-decanoylamino-3-morpholinopropan-1-ol)-binding region: a biochemical and mutational study (1999), Biochem. J., 341, 395-400.
[Shayman 2000] Shayman, J.A.; Abe, A. Glucosylceramide synthase: assay and properties (2000), Methods Enzymol., 311, 42-49.
[Marks 2000] Marks, D.L.; Paul, P.; Kamisaka, Y.; Pagano, R.E. Methods for studying glucosylceramide synthase (2000), Methods Enzymol., 311, 50-59.
[Saito 2002] Saito, M.; Fukushima, Y.; Tatsumi, K.; Bei, L.; Fujiki, Y.; Iwamori, M.; Igarashi, T.; Sakakihara, Y. Molecular cloning of Chinese hamster ceramide glucosyltransferase and its enhanced expression in peroxisome-defective mutant Z65 cells (2002), Arch. Biochem. Biophys., 403, 171-178.
[Hillig 2005] Hillig, I.; Warnecke, D.; Heinz, E. An inhibitor of glucosylceramide synthase inhibits the human enzyme, but not enzymes from other organisms (2005), Biosci. Biotechnol. Biochem., 69, 1782-1785.
[Di Sano 2003] Di Sano, F.; Fazi, B.; Citro, G.; Lovat, P.E.; Cesareni, G.; Piacentini, M. Glucosylceramide synthase and its functional interaction with RTN-1C regulate chemotherapeutic-induced apoptosis in neuroepithelioma cells (2003), Cancer Res., 63, 3860-3865.
[Couto 2004] Couto, A.S.; Caffaro, C.; Uhrig, M.L.; Kimura, E.; Peres, V.J.; Merino, E.F.; Katzin, A.M.; Nishioka, M.; Nonami, H.; Erra-Balsells, R. Glycosphingolipids in Plasmodium falciparum. Presence of an active glucosylceramide synthase (2004), Eur. J. Biochem., 271, 2204-2214.
[Gouaze 2004] Gouaze, V.; Yu, J.Y.; Bleicher, R.J.; Han, T.Y.; Liu, Y.Y.; Wang, H.; Gottesman, M.M.; Bitterman, A.; Giuliano, A.E.; Cabot, M.C. Overexpression of glucosylceramide synthase and P-glycoprotein in cancer cells selected for resistance to natural product chemotherapy (2004), Mol. Cancer Ther., 3, 633-639.
[Aerts 2007] Aerts, J.M.; Ottenhoff, R.; Powlson, A.S.; Grefhorst, A.; van Eijk, M.; Dubbelhuis, P.F.; Aten, J.; Kuipers, F.; Serlie, M.J.; Wennekes, T.; Sethi, J.K.; ORahilly, S.; Overkleeft, H.S. Pharmacological inhibition of glucosylceramide synthase enhances insulin sensitivity (2007), Diabetes, 56, 1341-1349.
[McEachern 2007] McEachern, K.A.; Fung, J.; Komarnitsky, S.; Siegel, C.S.; Chuang, W.L.; Hutto, E.; Shayman, J.A.; Grabowski, G.A.; Aerts, J.M.; Cheng, S.H.; Copeland, D.P.; Marshall, J. A specific and potent inhibitor of glucosylceramide synthase for substrate inhibition therapy of Gaucher disease (2007), Mol. Genet. Metab., 91, 259-267.
[Faugeroux 2006] Faugeroux, V.; Genisson, Y.; Andrieu-Abadie, N.; Colie, S.; Levade, T.; Baltas, M. C-Alkyl 5-membered ring imino sugars as new potent cytotoxic glucosylceramide synthase inhibitors (2006), Org. Biomol. Chem., 4, 4437-4439.
[Boucheron 2005] Boucheron, C.; Desvergnes, V.; Compain, P.; Martin, O.R.; Lavi, A.; Mackeen, M.; Wormald, M.; Dwek, R.; Butters, T.D. Design and synthesis of imino-sugar-based inhibitors of glucosylceramide synthase: the search for new therapeutic agents against Gaucher disease (2005), Tetrahedron, 16, 1747-1756.
[Marks 2008] Marks, N.; Berg, M.J.; Saito, M.; Saito, M. Glucosylceramide synthase decrease in frontal cortex of Alzheimer brain correlates with abnormal increase in endogenous ceramides: consequences to morphology and viability on enzyme suppression in cultured primary neurons (2008), Brain Res., 1191, 136-147.
[Dbaibo 2007] Dbaibo, G.S.; Kfoury, Y.; Darwiche, N.; Panjarian, S.; Kozhaya, L.; Nasr, R.; Abdallah, M.; Hermine, O.; El-Sabban, M.; de The, H.; Bazarbachi, A. Arsenic trioxide induces accumulation of cytotoxic levels of ceramide in acute promyelocytic leukemia and adult T-cell leukemia/lymphoma cells through de novo ceramide synthesis and inhibition of glucosylceramide synthase activity (2007), Haematologica, 92, 753-762.
[Wennekes 2008] Wennekes, T.; Lang, B.; Leeman, M.; van der Marel, G.A.; Smits, E.; Weber, M.; van Wiltenburg, J.; Wolberg, M.; Aerts, J.M.; Overkleeft, H.S. Large-Scale Synthesis of the Glucosylceramide Synthase Inhibitor N-[5-(Adamantan-1-yl-methoxy)-pentyl]-1-deoxynojirimycin (2008), Org. Process Res. Dev., 12, 414-423.
[Niimura 2010] Niimura, Y.; Moue, T.; Takahashi, N.; Nagai, K.I. Modification of sphingoglycolipids and sulfolipids in kidney cell lines under heat stress: Activation of monohexosylceramide synthesis as a ceramide scavenger (2010), Glycobiology, 20, 710-717.
[Crespo 2008] Crespo, P.M.; Silvestre, D.C.; Gil, G.A.; Maccioni, H.J.; Daniotti, J.L.; Caputto, B.L. c-Fos activates glucosylceramide synthase and glycolipid synthesis in PC12 cells (2008), J. Biol. Chem., 283, 31163-31171.
[Hisaki 2008] Hisaki, H.; Okazaki, T.; Kubota, M.; Nakane, M.; Fujimaki, T.; Nakayama, H.; Nakagomi, T.; Tamura, A.; Masuda, H. L-PDMP improves glucosylceramide synthesis and behavior in rats with focal ischemia (2008), Neurol. Res., 30, 979-984.
[Gupta 2012] Gupta, V.; Bhinge, K.N.; Hosain, S.B.; Xiong, K.; Gu, X.; Shi, R.; Ho, M.Y.; Khoo, K.H.; Li, S.C.; Li, Y.T.; Ambudkar, S.V.; Jazwinski, S.M.; Liu, Y.Y. Ceramide glycosylation by glucosylceramide synthase selectively maintains the properties of breast cancer stem cells (2012), J. Biol. Chem., 287, 37195-37205.
[Ghisaidoobe 2014] Ghisaidoobe, A.T.; van den Berg, R.J.; Butt, S.S.; Strijland, A.; Donker-Koopman, W.E.; Scheij, S.; van den Nieuwendijk, A.M.; Koomen, G.J.; van Loevezijn, A.; Leemhuis, M.; Wennekes, T.; van der Stelt, M.; van der Marel, G.A.; van Boeckel, C.A.; Aerts, J.M.; Overkleeft, H.S. Identification and development of biphenyl substituted iminosugars as improved dual glucosylceramide synthase/neutral glucosylceramidase inhibitors (2014), J. Med. Chem., 57, 9096-9104.
[Niino 2013] Niino, S.; Nakamura, Y.; Hirabayashi, Y.; Nagano-Ito, M.; Ichikawa, S. A small molecule inhibitor of Bcl-2, HA14-1, also inhibits ceramide glucosyltransferase (2013), Biochem. Biophys. Res. Commun., 433, 170-174.
[van den Berg 2015] van den Berg, R.J.; van Rijssel, E.R.; Ferraz, M.J.; Houben, J.; Strijland, A.; Donker-Koopman, W.E.; Wennekes, T.; Bonger, K.M.; Ghisaidoobe, A.B.; Hoogendoorn, S.; van der Marel, G.A.; Codee, J.D.; Overkleeft, H.S.; Aerts, J.M. Synthesis and evaluation of hybrid structures composed of two glucosylceramide synthase inhibitors (2015), ChemMedChem, 10, 2042-2062.
[Alam 2015] Alam, S.; Fedier, A.; Kohler, R.S.; Jacob, F. Glucosylceramide synthase inhibitors differentially affect expression of glycosphingolipids (2015), Glycobiology, 25, 351-356.
[Ashe 2015] Ashe, K.M.; Budman, E.; Bangari, D.S.; Siegel, C.S.; Nietupski, J.B.; Wang, B.; Desnick, R.J.; Scheule, R.K.; Leonard, J.P.; Cheng, S.H.; Marshall, J. Efficacy of enzyme and substrate reduction therapy with a novel antagonist of glucosylceramide synthase for Fabry disease (2015), Mol. Med., 21, 389-399.
[Chiu 2015] Chiu, W.H.; Su, W.C.; Li, C.L.; Chen, C.L.; Lin, C.F. An increase in glucosylceramide synthase induces Bcl-xL-mediated cell survival in vinorelbine-resistant lung adenocarcinoma cells (2015), Oncotarget, 6, 20513-20524.